Organism: Bacillus subtilis 168
Source: SubtiWiki

Repressed targets (6):
Operon opuBA-opuBB-opuBC-opuBD
  - opuBA (BSU_33730), choline and arsenocholine ABC transporter (ATP-binding protein)
  - opuBB (BSU_33720), choline and arsenocholine ABC transporter (membrane protein)
  - opuBC (BSU_33710), choline and arsenocholine ABC transporter (binding protein)
  - opuBD (BSU_33700), choline and arsenocholine ABC transporter (membrane protein)
Operon gbsA-gbsB
  - gbsA (BSU_31060), glycine betaine-aldehyde dehydrogenase
  - gbsB (BSU_31050), choline dehydrogenase (FAD-dependent)

Regulon: gbsR regulon
transcription repressor
Regulator gene: transcriptional repressor for gbsAB
Function: regulation of osmoprotection
Locus: BSU_31070
